Ortholog: type IV pilus assembly protein PilF
KEGG ortholog K02656
Symbol: pilF

[Functional classification]
* KEGG Orthology (KO) > Brite Hierarchies > Protein families: signaling and cellular processes > Secretion system
* KEGG Orthology (KO) > Brite Hierarchies > Protein families: signaling and cellular processes > Bacterial motility proteins
* Secretion system > Type II secretion system > Pilin secretion/fimbrial assembly protein
* Bacterial motility proteins > Pilus system > Pilus assembly proteins

[Genes in model organisms]
* Pseudomonas aeruginosa PAO1: pilF

[Cross-references]
* COG: COG3063

[References]
* Watson AA et al. Identification of a gene, pilF, required for type 4 fimbrial biogenesis and twitching motility in Pseudomonas aeruginosa. Gene 180:49-56 (1996) PMID:8973346
* Koo J et al. Functional mapping of PilF and PilQ in the Pseudomonas aeruginosa type IV pilus system. Biochemistry 52:2914-23 (2013) doi:10.1021/bi3015345
